Curated chemical-gene interactions, Comparative Toxicogenomics Database
Organism: Chlorocebus aethiops

Effects on cell and tissue processes:
- the compound affects ATP metabolic process, in COS Cells (PMID 32949729)
- [the compound affects ATP metabolic process] which results in decreased abundance of Adenosine Triphosphate, in COS Cells (PMID 32949729)
- the compound results in increased negative regulation of cell population proliferation, in COS Cells (PMID 32949729)

Compound: Acetaminophen (MeSH D000082)
